SKAP2 (Homo sapiens): relations recorded in Comparative Toxicogenomics Database
This database curates links between chemicals and genes. Its gene-to-gene pairs are inferred by rule, often only because both genes are linked to the same chemical, so the cited papers may not show a direct effect.

SKAP2 has its expression controlled by NOG [PMID 27188386]; PIK3CA [PMID 20453058].
SKAP2 is affected by 17beta-estradiol [PMID 22217510]; 2,3,7,8-tetrachlorodibenzodioxine [PMID 16960034, 20106945, 21632981]; Aflatoxin B2 alpha [PMID 30157460]; CH-223191 [PMID 29704546]; Delta(9)-tetrahydrocannabinol [PMID 29691375, 30283037]; Resveratrol [PMID 19167446]; Vitamin E [PMID 19244175]; albendazole [PMID 16861626]; all-trans-retinoic acid [PMID 21934132, 33167477]; belinostat [PMID 27188386]; benzo[a]pyrene [PMID 19770486, 20106945, 21632981, 21715664, 30157460]; benzo[a]pyrene diol epoxide I [PMID 20018196]; bisphenol A [PMID 31601247]; carbamazepine [PMID 25979313]; cisplatin [PMID 19561079]; coumestrol [PMID 19167446]; cyclosporin A [PMID 20106945, 25562108]; dorsomorphin [PMID 27188386]; doxorubicin [PMID 29803840]; entinostat [PMID 26272509, 27188386]; ethanol [PMID 28986285]; ivermectin [PMID 16861626]; ketoconazole [PMID 36621641]; methyl methanesulfonate [PMID 23649840]; methylarsonous acid [PMID 23487506].
SKAP2 is affected by nickel sulfate [PMID 22714537]; norethisterone acetate [PMID 22217510]; panobinostat [PMID 26272509, 27188386]; phenylmercury acetate [PMID 26272509, 27188386]; quercetin [PMID 21632981]; sodium arsenite [PMID 22714537]; sunitinib [PMID 31533062]; trichostatin A [PMID 24935251, 26272509, 27188386]; triclosan [PMID 30510588]; tris(2-butoxyethyl) phosphate [PMID 29024780]; urethane [PMID 28818685]; valproic acid [PMID 19101580, 23179753, 24383497, 24935251, 25979313, 26272509 and 2 more]; vorinostat [PMID 27188386].